TMEM196 (Homo sapiens): relations recorded in Comparative Toxicogenomics Database

TMEM196 is affected by acrylamide [PMID 32763439]; aflatoxin B1 [PMID 27153756]; arsenite(3-) [PMID 23974009]; benzo[a]pyrene [PMID 27901495]; bisphenol A [PMID 33476716]; lead(0) [PMID 28903495]; valproic acid [PMID 29154799].